Pathway figure: Anaplastic lymphoma kinase-special immunity and immunotherapy
Paper: Anaplastic lymphoma kinase-special immunity and immunotherapy. Ye Guo, et al. Front Immunol. 2022;13:908894. PMC9359062, F1
Possible Homo sapiens genes, matched automatically to the figure's text: CD4, MTOR, ALK, STAT3, HGF, TNFSF10, TNFSF13, TRAP1, TAM, IRF4, BATF3
Possible Mus musculus genes, matched automatically to the figure's text: Cd4, ras, Mtor, Alk, Stat3, Hgf, Tnfsf10, Tnfsf13, Trap1, Irf4, Batf3

Caption: Summary of the immune-suppressive microenvironment induced by ALK-rearrangement. (A) Schematic diagram of the special immune TME of ALK-positive tumor. In ALK-positive tumors, CD30 is expressed continuously, and TCR signaling is inhibited. In the TME, the types of T cells changed, that is, the number of resting memory CD4+ T cells increased, while CD8+ T cells and activated memory CD4+ T cells were lacking. A variety of immunosuppressive cytokines are up-regulated, thereby inhibiting the killing ability of T cells and NK cells to tumor cells, and promoting the function of immunosuppressive cells. The special TME accumulates more Treg cells and TAM cells to promote immune evasion; (B) Mechanism of ALK rearrangement upregulating PD-L1 expression, which plays an essential role in mediating the process of PD-L1 expression. ALK-rearranged protein can activate STAT3, PI3K-AKT-mTOR, and MEK-ERK signaling networks, which upregulate PD-L1 expression through transcription factors acting on the promoter region of PD-L1 gene. Activated mTOR can also recruit PD-L1 transcripts to active polysomes at the post-transcriptional level. The JAK-STAT3-LATS-YAP/TAZ-PD-L1 signaling pathway has gradually been shown to play an important role in mediating ALK-induced upregulation of PD-L1 in multiple cancer cell lines. Conversely, blocking the activation of the ALK pathway inhibits the expression of PD-L1.
